Possible Mus musculus genes, matched automatically to the figure's text: Bax, Bc1, Cat

Caption: Citrinin-induced hepatotoxicity in mice is regulated by the Ca2+/endoplasmic reticulum stress signaling pathway.
Paper: Citrinin-Induced Hepatotoxicity in Mice Is Regulated by the Ca2+/Endoplasmic Reticulum Stress Signaling Pathway. Dongyi Wu, et al. Toxins (Basel). 2022 Apr;14(4):259. PMC9029441, F9
Pathway figure: Citrinin-Induced Hepatotoxicity in Mice Is Regulated by the Ca2+/Endoplasmic Reticulum Stress Signaling Pathway
